Text mining of the figure suggests these Homo sapiens genes: MBD1, KDM2A, C6

Caption: In humans, CpG islands are found near the promoters of 60–70 % of genes (). While cytosines within CpG dinucleotides are frequently methylated, in CpG islands cytosines are largely unmethylated. (A) A number of proteins bearing a zinc finger of the CXXC class preferentially bind unmethylated CpG islands. These proteins are associated with a variety of histone-modifying activities including the H3K4 methyltransferases, MLL and Set1/COMPASS, and the H3K36 demethylase, KDM2A (). MBD1 has two zinc fingers that bind methylated DNA and a third of the CXXC class that binds unmethylated DNA. MBD1 is associated with H3K9 methyltransferase activities and is thought to help coordinate silencing by DNA and histone methylations (). (B) A recent study demonstrated that CpG islands were major sites of recruitment of CXXC1 (Cfp1) and H3K4 methylation via mammalian COMPASS, independent of the transcriptional status of the nearby gene (). (C) In another recent manuscript, KDM2A, an H3K36 demethylase, was found to be targeted to CpG islands via its CXXC motif. Since H3K36 methylation can recruit histone deacetylases (), removal of H3K36 methylation in CpG islands could maintain CpG islands in an open, permissive state ().
Paper: The Chromatin Signaling Pathway: Diverse Mechanisms of Recruitment of Histone-Modifying Enzymes and Varied Biological Outcomes. Edwin Smith, et al. Mol Cell. ;40(5):689-701. PMC3037032, F4
Pathway figure: The Chromatin Signaling Pathway: Diverse Mechanisms of Recruitment of Histone-Modifying Enzymes and Varied Biological Outcomes
